Reaction: 1,4-Benzoquinone + Carbon monoxide dehydrogenase <-> Enzyme-Benzoquinone complex (SABIO-RK)
MetaNetX Reaction: MNXR172922

Also curated for: Oligotropha carboxidovorans EC 1.2.5.3 aerobic carbon monoxide dehydrogenase (PMID 21275368).